Automatic matches of the figure's words to Homo sapiens gene names (unchecked): DES, WAS, DSTN

Caption: Signaling pathways associated with differentially expressed proteins as identified by Pathway Studio. a ROS metabolism is associated with SOD2. b Guanylate cyclase pathway is associated with CAPZB, NDPK, and ODF2. c EphrinR-actin signaling pathway is associated with CAPZB and ODF2. d Actin cytoskeleton regulation associated with CAPZB and ODF2. e Actin cytoskeleton assembly is associated with CAPZB
Paper: Proteomic identification of cryostress in epididymal spermatozoa. Sung Jae Yoon, et al. J Anim Sci Biotechnol. 2016;7:67. PMC5117493, Fig. 6
Pathway figure: Signaling pathways associated with differentially expressed proteins as identified by Pathway Studio
